monolignol glucosides biosynthesis

Source: MetaCyc pathway diagram

Identifier: PWY-83

Processes:
1. UDP-α-D-glucose + coniferaldehyde => H+ + coniferaldehyde glucoside + UDP
   catalysed by: UDPG:coniferyl alcohol glucosyltransferase; UDPG:glucosyltransferase
2. dihydroconiferyl alcohol + UDP-α-D-glucose => dihydroconiferyl alcohol glucoside + UDP + H+
   catalysed by: UDPG:coniferyl alcohol glucosyltransferase
3. UDP-α-D-glucose + sinapaldehyde => UDP + sinapaldehyde glucoside + H+
   catalysed by: UDPG:glucosyltransferase; UDPG:coniferyl alcohol glucosyltransferase
4. sinapyl alcohol + UDP-α-D-glucose => UDP + syringin + H+
   catalysed by: UDPG:coniferyl alcohol glucosyltransferase
